A drug group

This drug group is Tominersen.
KEGG drug group DG03151

[Members]
  D12013  Tominersen (USAN/INN)
  D12012  Tominersen sodium (JAN)
